Organism: Mus musculus

Ligands in cell-cell communication lists:
1. gamma-Aminobutyric acid: listed by MEBOCOST; metabolite channel

Receptor: Kctd12b